Organism: Escherichia coli (strain K12 / MC4100 / BW2952)

Sub-pathway: (R)-lactate from methylglyoxal
Step 2 of 2: Hydroxyacylglutathione hydrolase, gene gloB (BWG_0199), UniProt C4ZRU9, EC 3.1.2.6
  an S-(2-hydroxyacyl)glutathione + H2O = a 2-hydroxy carboxylate + glutathione + H(+) [RHEA:21864]
  Cofactors: Zn(2+)
  Function: Thiolesterase that catalyzes the hydrolysis of S-D-lactoyl-glutathione to form glutathione and D-lactic acid.
  Evidence for the pathway: by sequence model

Pathway: methylglyoxal degradation (secondary metabolite metabolism) in Escherichia coli (strain K12 / MC4100 / BW2952).
